Relations of Homo sapiens GOT1 in Recon X, through Pathway Commons
The pairs below are inferred automatically from reactions and complexes. Any citations are for those, not for the pair itself.

GOT1 catalyses a step that follows the step catalysed by ABCA1 [PMID 200, 7113743, 10574970, 14770309, 14770310, 15189131 and 1 more]; ABCD1 [PMID 2225456, 3346220, 6930651, 7113743, 13948827, 14598172 and 1 more]; ACE2 [PMID 10969042, 11384769, 11815627]; ACLY [PMID 2225456, 2295639, 6930651, 7460273, 22718913]; ACY3 [PMID 2225456, 6930651, 7460273, 8252036]; AMT [PMID 6137189, 7113743, 15189131]; ANPEP [PMID 7113743, 12675513, 15189131]; ASNS [PMID 2225456, 2564390, 2886907, 3346220, 6930651, 7113743 and 3 more]; ATG9B [PMID 7113743, 15189131, 18042542]; BCAT1 [PMID 2225456, 3346220, 6930651, 6933702, 7113743, 7460273 and 4 more]; CAD [PMID 19472, 2225456, 2565865, 3346220, 6930651, 7113743 and 4 more]; CDO1 [PMID 3346220, 14514920, 17135237]; CLYBL [PMID 2225456, 6930651, 11741334]; CTH [PMID 7113743, 10212249, 10727430, 15189131, 19261609, 23600844 and 1 more]; CTPS2 [PMID 2225456, 3346220, 6930651, 7113743, 7460273, 10899599 and 3 more]; FASN [PMID 2225456, 3346220, 4424886, 4441366, 5099217, 6930651 and 8 more]; FTCD [PMID 2225456, 3346220, 6930651, 7113743, 7460273, 12815595 and 2 more]; GFPT1 [PMID 1460020, 2225456, 3346220, 6930651, 7113743, 7460273 and 4 more]; GFPT2 [PMID 1460020, 2225456, 3346220, 6930651, 7113743, 7460273 and 4 more]; GMPS [PMID 2225456, 3346220, 6930651, 7113743, 7460273, 8089153 and 2 more]; GPT [PMID 1931970, 2225456, 2241899, 3346220, 6930651, 7113743 and 9 more]; GPT2 [PMID 2225456, 3346220, 6930651, 7113743, 7460273, 9866202 and 5 more]; HACD1 [PMID 2225456, 3346220, 6930651, 7113743, 8602861, 8661012 and 4 more]; HACD2 [PMID 2225456, 3346220, 6930651, 7113743, 8602861, 8661012 and 4 more]; HIBCH [PMID 1968061, 2225456, 3346220, 6930651, 7113743, 15189131].
GOT1 catalyses a step that follows the step catalysed by IDH1 [PMID 319948, 894284, 2225456, 2241899, 3003502, 3346220 and 11 more]; IDH2 [PMID 11969, 319948, 894284, 2225456, 3003502, 3346220 and 7 more]; KYAT1 [PMID 2225456, 3346220, 6930651, 7113743, 7460273, 8908429 and 8 more]; LAP3 [PMID 7113743, 12675513, 15189131]; LDHA [PMID 7054184, 7113743, 15189131]; LDHAL6A [PMID 7054184, 7113743, 15189131]; LDHAL6B [PMID 7054184, 7113743, 15189131]; LDHB [PMID 7054184, 7113743, 15189131]; MDH1 [PMID 2225456, 3346220, 6625603, 6930651, 7460273, 9933076 and 2 more]; MDH1B [PMID 2225456, 3346220, 6930651, 9933076, 15565635, 15758220]; NADSYN1 [PMID 2225456, 3346220, 6930651, 7113743, 7460273, 12547821 and 2 more]; NME1 [PMID 1968061, 2225456, 3346220, 3511062, 6930651, 7113743 and 1 more]; NME1-NME2 [PMID 1968061, 2225456, 3346220, 3511062, 6930651, 7113743 and 1 more]; NME2 [PMID 1968061, 2225456, 3346220, 3511062, 6930651, 7113743 and 1 more]; NME3 [PMID 1968061, 2225456, 3346220, 3511062, 6930651, 7113743 and 1 more]; NME4 [PMID 1968061, 2225456, 3346220, 3511062, 6930651, 7113743 and 1 more]; NME5 [PMID 1968061, 2225456, 3346220, 3511062, 6930651, 7113743 and 1 more]; NME6 [PMID 1968061, 2225456, 3346220, 3511062, 6930651, 7113743 and 1 more]; NME7 [PMID 1968061, 2225456, 3346220, 3511062, 6930651, 7113743 and 1 more]; NOS3 [PMID 7113743, 15189131, 18042542]; OGDH [PMID 3298976, 4074362]; OGDHL [PMID 3298976, 4074362]; OPLAH [PMID 2225456, 3346220, 6930651, 7113743, 7460273, 9751079 and 3 more]; PAH [PMID 9450897, 10727395]; PAICS [PMID 2225456, 6930651].
GOT1 catalyses a step that follows the step catalysed by PKLR [PMID 1968061, 2225456, 3346220, 3511062, 6930651, 7113743 and 1 more]; PKM [PMID 1968061, 2225456, 3346220, 3511062, 6930651, 7113743 and 1 more]; PPAT [PMID 2225456, 3346220, 6930651, 7113743, 7460273, 8106516 and 4 more]; PSAT1 [PMID 2225456, 2241899, 3346220, 6930651, 7113743, 7460273 and 5 more]; SLC13A3 [PMID 2225456, 3346220, 6930651, 7113743, 10099705, 10794676 and 2 more]; SLC16A10 [PMID 11827462, 14624363, 15659399]; SLC1A1 [PMID 2225456, 3346220, 6930651, 7113743, 7460273, 7914198 and 3 more]; SLC1A2 [PMID 2225456, 3346220, 6930651, 7113743, 7460273, 7521911 and 3 more]; SLC1A4 [PMID 2225456, 3346220, 6930651, 7113743, 11824937, 14502423 and 2 more]; SLC1A5 [PMID 7113743, 14530974, 15189131]; SLC1A6 [PMID 2225456, 3346220, 6930651, 7113743, 7460273, 14530974 and 2 more]; SLC1A7 [PMID 2225456, 3346220, 6930651, 7113743, 14530974, 15189131]; SLC25A11 [PMID 2225456, 2241899, 3346220, 4687397, 6930651, 7113743 and 8 more]; SLC25A12 [PMID 2225456, 2241899, 3346220, 6930651, 7113743, 10369257 and 10 more]; SLC25A13 [PMID 2225456, 2241899, 3346220, 6930651, 7113743, 10369257 and 10 more]; SLC25A18 [PMID 2225456, 3346220, 6930651, 7113743, 14598172, 15189131]; SLC25A20 [PMID 2225456, 3346220, 6930651, 7113743, 10823827, 15189131]; SLC25A21 [PMID 2225456, 2241899, 3346220, 6930651, 7113743, 11083877 and 3 more]; SLC25A22 [PMID 2225456, 3346220, 6930651, 7113743, 14598172, 15189131]; SLC38A1 [PMID 1348489, 7534987, 8954799, 10747860, 10891391, 10930503 and 7 more]; SLC38A2 [PMID 1348489, 7534987, 8954799, 10747860, 10891391, 10930503 and 7 more]; SLC38A4 [PMID 1348489, 7534987, 8954799, 10747860, 10891391, 10930503 and 7 more]; SLC38A5 [PMID 7113743, 12845534, 15189131, 18195088]; SLC3A2 [PMID 200, 7113743, 10574970, 10734121, 10863037, 11546643 and 4 more]; SLC43A2 [PMID 7113743, 11827462, 14624363, 15189131, 15659399].
GOT1 catalyses a step that follows the step catalysed by SLC6A14 [PMID 1348489, 7113743, 7534987, 8954799, 10747860, 10891391 and 12 more]; SLC7A1 [PMID 1348489, 7534987, 8954799, 10747860, 10891391, 10930503 and 7 more]; SLC7A10 [PMID 7113743, 10734121, 10863037, 14770310, 15189131]; SLC7A2 [PMID 1348489, 7534987, 8954799, 10747860, 10891391, 10930503 and 7 more]; SLC7A3 [PMID 1348489, 7534987, 8954799, 10747860, 10891391, 10930503 and 7 more]; SLC7A5 [PMID 7113743, 14770309, 14770310, 15189131]; SLC7A6 [PMID 7113743, 11546643, 14770309, 14770310, 15189131, 18195088]; SLC7A7 [PMID 11546643, 18195088]; SLC7A8 [PMID 200, 7113743, 10574970, 10734121, 10863037, 14770309 and 3 more]; SLC7A9 [PMID 2225456, 3346220, 6930651, 7113743, 12739169, 13948827 and 1 more]; UEVLD [PMID 7054184, 7113743, 15189131].
GOT1 catalyses a step that precedes the step catalysed by ABCA1 [PMID 200, 7113743, 10574970, 14770309, 14770310, 15189131 and 1 more]; ACE2 [PMID 10969042, 11384769, 11815627]; ADSS2 [PMID 1592113, 2004783, 2225456, 6930651, 7460273]; ASNS [PMID 2225456, 2564390, 2886907, 6930651, 7460273]; ATG9B [PMID 7113743, 15189131, 18042542]; BBOX1 [PMID 2225456, 3346220, 6930651, 7113743, 7460273, 9753662 and 2 more]; BCAT1 [PMID 2225456, 3346220, 6930651, 6933702, 7113743, 7460273 and 4 more]; CAD [PMID 19472, 2225456, 2565865, 6930651, 7460273, 8619816]; CDO1 [PMID 7113743, 14514920, 15189131]; FASN [PMID 2225456, 3346220, 4424886, 4441366, 5099217, 6930651 and 7 more]; FPGS [PMID 1409616, 2225456, 2241899, 3346220, 6930651, 7113743 and 6 more]; GAD1 [PMID 1924293, 2225456, 2241899, 3346220, 6930651, 7113743 and 9 more]; GAD2 [PMID 1924293, 2225456, 2241899, 3346220, 6930651, 7113743 and 9 more]; GCLC [PMID 2225456, 2241899, 3346220, 6930651, 7113743, 7460273 and 10 more]; GCLM [PMID 2225456, 2241899, 3346220, 6930651, 7113743, 7460273 and 10 more]; GLUL [PMID 2225456, 2241899, 3346220, 6930651, 7113743, 7460273 and 8 more]; GPT [PMID 1931970, 2225456, 2241899, 3346220, 6930651, 7113743 and 9 more]; GPT2 [PMID 2225456, 3346220, 6930651, 7113743, 7460273, 9866202 and 5 more]; HIBCH [PMID 1968061, 2225456, 3346220, 6930651, 7113743, 13948827 and 1 more]; HPD; KYAT1 [PMID 2225456, 3346220, 6930651, 7113743, 7460273, 8908429 and 8 more]; LDHA [PMID 7054184, 7113743, 15189131]; LDHAL6A [PMID 7054184, 7113743, 15189131]; LDHAL6B [PMID 7054184, 7113743, 15189131]; LDHB [PMID 7054184, 7113743, 15189131].
GOT1 catalyses a step that precedes the step catalysed by LGSN [PMID 2225456, 3346220, 6930651, 7113743, 13948827, 15189131]; MDH1 [PMID 2225456, 2241899, 2775751, 3052244, 3346220, 6625603 and 10 more]; MDH1B [PMID 2225456, 3346220, 6930651, 9933076, 15565635, 15758220]; MPST [PMID 4828222, 7113743, 15189131, 16107337]; NME1 [PMID 1968061, 2225456, 3346220, 3511062, 6930651, 7113743 and 2 more]; NME1-NME2 [PMID 1968061, 2225456, 3346220, 3511062, 6930651, 7113743 and 2 more]; NME2 [PMID 1968061, 2225456, 3346220, 3511062, 6930651, 7113743 and 2 more]; NME3 [PMID 1968061, 2225456, 3346220, 3511062, 6930651, 7113743 and 2 more]; NME4 [PMID 1968061, 2225456, 3346220, 3511062, 6930651, 7113743 and 2 more]; NME5 [PMID 1968061, 2225456, 3346220, 3511062, 6930651, 7113743 and 2 more]; NME6 [PMID 1968061, 2225456, 3346220, 3511062, 6930651, 7113743 and 2 more]; NME7 [PMID 1968061, 2225456, 3346220, 3511062, 6930651, 7113743 and 2 more]; NOS3 [PMID 7113743, 15189131, 18042542]; OGDH [PMID 3298976, 4074362]; OGDHL [PMID 3298976, 4074362]; PAH [PMID 9450897, 10727395]; PAICS [PMID 2225456, 2253271, 6930651, 7460273]; PCK1 [PMID 2225456, 2241899, 2981716, 6930651, 7460273, 8325643 and 6 more]; PKLR [PMID 1968061, 2225456, 3346220, 3511062, 6930651, 7113743 and 2 more]; PKM [PMID 1968061, 2225456, 3346220, 3511062, 6930651, 7113743 and 2 more]; PLOD1 [PMID 2225456, 3346220, 6930651, 7113743, 15189131]; PLOD3 [PMID 2225456, 3346220, 6930651, 7113743, 15189131]; PPCS [PMID 7113743, 15189131]; PSAT1 [PMID 2225456, 2241899, 3346220, 6930651, 7113743, 7460273 and 5 more]; RPL36A [PMID 7113743, 11923312, 12906824, 15189131, 15893380].
GOT1 catalyses a step that precedes the step catalysed by SLC13A3 [PMID 2225456, 3346220, 6930651, 7113743, 10099705, 10794676 and 1 more]; SLC16A10 [PMID 11827462, 14624363, 15659399]; SLC17A6 [PMID 2225456, 2241899, 3346220, 6930651, 7113743, 7460273 and 9 more]; SLC17A7 [PMID 2225456, 2241899, 3346220, 6930651, 7113743, 7460273 and 11 more]; SLC17A8 [PMID 2225456, 2241899, 3346220, 6930651, 7113743, 7460273 and 10 more]; SLC1A4 [PMID 7113743, 14530974, 15189131]; SLC1A5 [PMID 7113743, 14530974, 15189131]; SLC25A11 [PMID 2225456, 3346220, 6930651, 7113743, 14598172, 15189131]; SLC25A12 [PMID 2225456, 2241899, 3346220, 6930651, 7113743, 10369257 and 11 more]; SLC25A13 [PMID 2225456, 2241899, 3346220, 6930651, 7113743, 10369257 and 11 more]; SLC25A18 [PMID 2225456, 2241899, 3346220, 6930651, 7113743, 11897791 and 6 more]; SLC25A21 [PMID 2225456, 3346220, 6930651, 7113743, 11083877, 15189131]; SLC25A22 [PMID 2225456, 2241899, 3346220, 6930651, 7113743, 11897791 and 6 more]; SLC38A5 [PMID 7113743, 12845534, 15189131, 18195088]; SLC3A2 [PMID 200, 2225456, 2241899, 3346220, 6930651, 7113743 and 13 more]; SLC43A2 [PMID 7113743, 11827462, 14624363, 15189131, 15659399]; SLC7A10 [PMID 7113743, 10734121, 10863037, 14770310, 15189131]; SLC7A11 [PMID 2225456, 2241899, 3346220, 6930651, 7113743, 7358676 and 7 more]; SLC7A5 [PMID 7113743, 14770309, 14770310, 15189131]; SLC7A6 [PMID 7113743, 14770309, 14770310, 15189131]; SLC7A8 [PMID 200, 7113743, 10574970, 10734121, 10863037, 14770309 and 3 more]; SLC7A9 [PMID 2225456, 3346220, 6930651, 7113743, 12739169, 15189131]; TMLHE [PMID 627563, 2225456, 3346220, 6930651, 7113743, 7460273 and 4 more]; TYR [PMID 5294951]; UEVLD [PMID 7054184, 7113743, 15189131].
GOT1 controls consumption of 2-oxoglutarate(2-) [PMID 2225456, 2241899, 3346220, 6930651, 7113743, 7460273 and 3 more]; 3-(4-hydroxyphenyl)pyruvate; 3-mercaptopyruvate [PMID 7113743, 15189131]; 3-sulfino-L-alanine(1-) [PMID 3346220]; 3-sulfonatopyruvate(2-) [PMID 3346220]; L-aspartate(1-) [PMID 2225456, 2241899, 6930651, 7460273, 30365304]; L-cysteate(1-) [PMID 3346220]; L-cysteine [PMID 7113743, 15189131]; L-glutamate(1-) [PMID 2225456, 3346220, 6930651, 7113743, 7460273, 15189131 and 1 more]; L-phenylalanine; L-tyrosine; Oxaloacetate [PMID 2225456, 6930651]; erythro-4-hydroxy-L-glutamate(1-) [PMID 13948827]; keto-phenylpyruvate.
GOT1 controls production of 2-oxoglutarate(2-) [PMID 2225456, 3346220, 6930651, 7113743, 7460273, 15189131 and 1 more]; 3-(4-hydroxyphenyl)pyruvate; 3-mercaptopyruvate [PMID 7113743, 15189131]; 3-sulfinylpyruvic acid [PMID 3346220]; 3-sulfonatopyruvate(2-) [PMID 3346220]; 4-hydroxy-2-oxoglutarate(2-) [PMID 13948827]; L-aspartate(1-) [PMID 2225456, 6930651, 7460273]; L-cysteate(1-) [PMID 3346220]; L-cysteine [PMID 7113743, 15189131]; L-glutamate(1-) [PMID 2225456, 2241899, 3346220, 6930651, 7113743, 7460273 and 3 more]; L-phenylalanine; L-tyrosine; Oxaloacetate [PMID 2225456, 6930651]; keto-phenylpyruvate.